Iminodiacetate (cpd21150) in ModelSEED biochemistry

formula C4H6NO4, charge -1, mass 133.0; SMILES O=C([O-])C[NH2+]CC(=O)[O-]; InChIKey NBZBKCUXIYYUSX-UHFFFAOYSA-M

Synonyms: 2,2'-ammoniodiacetate; N-(carboxymethyl)-glycine; ammoniodiacetate; iminodiacetic acid

KEGG C19911; MetaCyc CPD-10189; ChEBI 62745

Formed in:
- O2 + FMNH2 + Triglycollamic acid => H2O + Glyoxalate + FMN + Iminodiacetate (rxn16639, EC 1.14.14.10)
Consumed in:
- H2O + Iminodiacetate => Glycine + Glyoxalate + 2 H+ (rxn25779)
- H2O + Iminodiacetate + Acceptor <=> Glycine + Glyoxalate + Donor-H2 (rxn40587)